# C10orf90 (chromosome 10 open reading frame 90)

Organism: Homo sapiens
Source: UbiBrowser, known E3 ligase substrates

E3 family: Other

Substrates (1):
- TP53 (tumor protein p53): Here, we show that FATS acts as a p53 activator by inhibiting Mdm2 binding to p53 and stimulating non-proteolytic polyubiquitination of p53; PMID 24240685
